Candidate Homo sapiens genes, from OCR of the figure and alias matching: SFRP5, WNT5A, RHO, ROR2

Caption: SFRP5 at the crossroad between obesity, T2DM and CHD. As a member of the non‐canonical WNT family of proteins, WNT5A mainly activates WNT5A/Ca2+ and WNT5A/JNK signalling pathways. One branch of the non‐canonical signalling pathways involves the activation of small GTPases Rho and Rac. After WNT5A binds to FzR, activated DSH integrates Rho and Rac into it, respectively. Then, the DSH‐Rho and DSH‐Rac complexes activate JNK to regulate the PCP pathway. In addition, WNT5A can also bind to Ror2 to directly activate JNK to mediate the PCP pathway. This signalling branch has been shown to regulate cell orientation. Another branch, when activated, leads to PLC‐mediated increase in intracellular Ca2+ levels, which further activates CAMKII and PKC. This signalling branch has been demonstrated to mediate cell proliferation, migration and adhesion. Inflammation plays an important role in this process, which is from obesity, IR and ED to atherosclerosis. As we know, CHD has been regarded as an atherosclerosis‐related disease and the development of T2DM is significantly correlated with insulin resistance. Therefore, we propose that SFRP5, as an anti‐inflammatory adipokine, might link obesity, T2DM to CHD. Abbreviations: AS, atherosclerosis; CAMKII, Ca2+/calmodulin‐dependent protein kinase II; CD, cytoplasmic domain; CHD, coronary heart disease; CRD, cysteine‐rich domain; DSH, dishevelled; EC, endothelial cell; ED, endothelial dysfunction; FzR, Frizzled receptor; IR, insulin resistance; JNK, C‐jun N‐terminal kinase; Mac, macrophage; NTR, netrin‐like domain; PCP, planar cell polarity; PKC, protein kinase C; PLC, phospholipase C; Ror2, receptor tyrosine kinase‐like orphan receptor 2; SFRP5, secreted frizzled‐related protein 5; SMC, smooth muscle cell; T2DM, type 2 diabetes mellitus; WNT5A, wingless‐type family member 5A
Paper: Research update on the association between SFRP5, an anti‐inflammatory adipokine, with obesity, type 2 diabetes mellitus and coronary heart disease. Di Wang, et al. J Cell Mol Med. 2020 Mar;24(5):2730-2735. PMC7077606, Figure 1
Pathway figure: SFRP5 at the crossroad between obesity, T2DM and CHD
